Reactions and enzymes of one metabolic pathway
- oligo-1,6-glucosidase (EC 3.2.1.10) [Homo sapiens SI; Mus musculus Sis; Saccharomyces cerevisiae S288C IMA2, IMA5, IMA3, IMA1, IMA4; Bacillus subtilis subsp. subtilis str. 168 malL, ycdG, yugT]; alpha-glucosidase (EC 3.2.1.20) [Homo sapiens GANC, GAA, MGAM; Mus musculus Ganc, Gaa; Saccharomyces cerevisiae S288C MAL12, MAL32; Escherichia coli K-12 malZ]; alpha,alpha-trehalase (EC 3.2.1.28) [Homo sapiens TREH; Mus musculus Treh; Saccharomyces cerevisiae S288C ATH1, NTH1, NTH2; Escherichia coli K-12 treA, treF; Arabidopsis thaliana TRE1]; glucan 1,4-alpha-glucosidase (EC 3.2.1.3) [Homo sapiens MGAM2; Saccharomyces cerevisiae S288C SGA1]: alpha,alpha-trehalose + H2O = beta-D-glucose + alpha-D-glucose
   note: natural substrates
   ids: KEGG R00010,R06103; MetaCyc TREHALA-RXN; SABIO-RK 11797,6476; BRENDA BR15991,BS259712,BS370855,BS370856
- glucokinase (EC 2.7.1.2) [Saccharomyces cerevisiae S288C EMI2, GLK1; Escherichia coli K-12 glk; Bacillus subtilis subsp. subtilis str. 168 glcK]; fructokinase (EC 2.7.1.4) [Escherichia coli K-12 mak; Arabidopsis thaliana At2g31390, At1g06030, At1g06020, At3g59480, At4g10260, At1g66430, At5g51830, At1g50390; Bacillus subtilis subsp. subtilis str. 168 gmuE]; allose kinase (EC 2.7.1.55) [Escherichia coli K-12 alsK]; N-acetylglucosamine kinase (EC 2.7.1.59) [Homo sapiens NAGK; Mus musculus Nagk; Saccharomyces cerevisiae S288C NGK1; Escherichia coli K-12 nagK]; N-acylmannosamine kinase (EC 2.7.1.60) [Homo sapiens GNE, NAGK; Mus musculus Gne, Nagk; Escherichia coli K-12 nanK]; glucose-6-phosphatase (EC 3.1.3.9) [Homo sapiens G6PC1, G6PC2, G6PC3; Mus musculus G6pc1, G6pc2, G6pc3]; hexokinase (EC 2.7.1.1) [Homo sapiens HKDC1, HK1, HK2, HK3, GCK; Mus musculus Hkdc1, Hk1, Hk2, Hk3, Gck; Saccharomyces cerevisiae S288C HXK1, HXK2; Arabidopsis thaliana HXK1, HXK2, HXK3, At3g20040, At1g47840, At4g37840]: ATP + alpha-D-glucose = ADP + D-glucose 6-phosphate
   note: natural substrates
   ids: KEGG R00299; MetaCyc GLUCOKIN-RXN; SABIO-RK 6915,793,9175; BRENDA BR47759,BS452237
Gene names in square brackets are Swiss-Prot proteins with that EC number.

Pathway: trehalose degradation II (cytosolic) (MetaCyc pathway; reactions matched in BKMS-react)